CDKN1A (Homo sapiens): relations recorded in Comparative Toxicogenomics Database (part 2 of 2)
Gene-to-gene relations here were derived automatically, often by joining two papers through a shared chemical. They need not mean that one gene acts on the other.

CDKN1A is affected by alpha phellandrene [PMID 25075043]; alpha-naphthoflavone [PMID 21887816, 22266097, 23994263, 24361490]; alpha-pinene [PMID 32699268]; aluminium oxide [PMID 23132795]; alvespimycin [PMID 19440035]; alvocidib [PMID 10537362, 12734434, 15014036, 15180955, 15770523]; amentoflavone [PMID 28185818]; amifostine [PMID 12618886, 14555708]; amlodipine [PMID 17217918, 18298949]; amodiaquine [PMID 24113242]; amosite asbestos [PMID 30990028]; andrographolide [PMID 18619950, 23845849]; anthra[1,9-cd]pyrazol-6(2H)-one [PMID 15961274, 16061660, 16283431, 31734849, 36319700]; antimony(0) [PMID 17547211]; apigenin [PMID 11790449, 16023288, 19397994, 26872304, 31201582]; aprepitant [PMID 30145367]; aripiprazole [PMID 31476115]; aristolochic acid A [PMID 33212167]; aristolochic acids [PMID 24792323]; arsenite(3-) [PMID 18191166, 18929588, 22447124, 23396362, 23715767, 32406909]; artenimol [PMID 21547369]; asbestos [PMID 11453316]; aspartame [PMID 33992720]; atorvastatin [PMID 18172863, 20876807]; atrazine [PMID 24211529, 31315571, 34435054].
CDKN1A is affected by auranofin [PMID 20542334]; azadirachtin A [PMID 20429769]; azathioprine [PMID 22623647, 27358234]; baicalein [PMID 34624459]; belinostat [PMID 19234609, 19606018]; benzene [PMID 11274754, 12388843, 17157166, 18281070, 20850422]; benzo[a]pyrene [PMID 11782367, 15459018, 15625077, 15735009, 15808406, 15837074 and 44 more]; benzo[a]pyrene diol epoxide I [PMID 11782367, 17944540, 18085531, 19150397, 20382639, 26238291 and 3 more]; benzyl isothiocyanate [PMID 17937621]; berberine [PMID 16505103, 23747414]; beryllium sulfate [PMID 17395767]; betalain [PMID 33522684]; betulinic acid [PMID 28254521]; bexarotene [PMID 19067706]; bicalutamide [PMID 11845989, 15638997, 27132804]; biochanin A [PMID 12111696]; biphenyl-4-amine [PMID 32905825]; birabresib [PMID 27388964, 30647404, 33806232]; bis(2-chloroethyl) sulfide [PMID 15674843, 25102026, 27617619, 33491125]; bis(2-ethylhexyl) phthalate [PMID 28123099, 29110037, 31163220, 37364752]; bisphenol A [PMID 16474171, 20826375, 21277958, 22307313, 23222814, 23229410 and 23 more]; bisphenol F [PMID 32244372]; bortezomib [PMID 12893773, 12902978, 14749476, 15131062, 15173093, 15543232 and 11 more]; brassinolide [PMID 20833159]; bucladesine [PMID 20823114, 22534328].
CDKN1A is affected by busulfan [PMID 16882877, 20933509]; butan-1-ol [PMID 29432896]; butylated hydroxyanisole [PMID 29486183]; butyric acid [PMID 15715472, 25070040]; cadmium atom [PMID 12189181, 14647439, 16730872, 20839231, 22562489, 22666406 and 7 more]; cadmium dichloride [PMID 12634122, 16730872, 18974090, 20219890, 20883709, 25111876 and 8 more]; cadmium sulfate [PMID 19274763, 21783983]; caffeine [PMID 17977830, 18223691, 18347191, 19735649, 22927544, 23274516 and 1 more]; calcidiol [PMID 21542014]; calciol [PMID 12907249, 21801466, 24451003]; calcitriol [PMID 9348195, 9783903, 10825140, 11270487, 11519864, 12071473 and 6 more]; calycosin [PMID 24455688]; calyculin a [PMID 25195822]; camptothecin [PMID 9673414, 17555331, 19212664, 24211769, 30022047, 30851366 and 1 more]; cannabidiol [PMID 21542829, 27918106, 30096889, 30742662, 31052254, 31349651 and 1 more]; capsaicin [PMID 16540674, 19502594, 20646592, 22226932]; carbamazepine [PMID 25979313]; carboplatin [PMID 9664115]; carmustine [PMID 15735757, 16193384, 18632648]; carteolol [PMID 37120125]; casticin [PMID 27862857, 29098808]; celecoxib [PMID 16136956, 18172863, 19141979, 19706164, 21737646]; ceramide [PMID 25195822]; cetrorelix [PMID 21062912]; chelator [PMID 30911355].
CDKN1A is affected by chlorambucil [PMID 16039525]; chloramphenicol [PMID 15905168]; chloroacetaldehyde [PMID 25596134]; chloropicrin [PMID 24548678, 26352163]; chloroquine [PMID 12243503, 18089834, 22927544, 30025493]; chlorpyrifos [PMID 30378422, 30981936]; chromium atom [PMID 17547211, 18602874]; chrysin [PMID 19397994]; chymostatin [PMID 33380422]; cidofovir anhydrous [PMID 11697818, 25596134]; ciglitazone [PMID 19140230]; cilostazol [PMID 10642304]; cinnamaldehyde [PMID 19000754]; ciprofloxacin [PMID 10741713, 12063570, 12632069]; cisplatin [PMID 9664115, 11099651, 12740909, 12807743, 14601052, 15496615 and 42 more]; citric acid [PMID 16624386]; cladribine [PMID 21801466]; clodronic acid [PMID 25596134]; clofarabine [PMID 20933509, 23146690]; clotrimazole [PMID 20724915]; cobalt atom [PMID 24068677]; cobalt dichloride [PMID 16772336, 19320972, 19376846, 20974702, 21687937, 24265542]; copper(II) chloride [PMID 17211630]; copper(II) oxide [PMID 32285662]; copper(II) sulfate [PMID 15001399, 19549813].
CDKN1A is affected by cordycepin [PMID 33948356]; coumarin [PMID 32578917]; coumestrol [PMID 19167446]; crocidolite asbestos [PMID 20705543]; cryptolepine [PMID 16120219]; crystal violet [PMID 24535435]; cudraflavone B [PMID 23881456]; curcumin [PMID 15713895, 15738001, 17148446, 17332326, 17602960, 18156803 and 12 more]; cycloheximide [PMID 10441511, 12690110, 24211769, 26687534, 31645432]; cyclophosphamide [PMID 15331540, 21527772, 29445054]; cyclosporin A [PMID 19770486, 20106945, 22155090, 24244623, 25562108, 25596134 and 2 more]; cylindrospermopsin [PMID 21607682, 23726867, 32244372]; cypermethrin [PMID 36063984]; cyproconazole; cytarabine [PMID 9703875, 14766721, 15203180, 17977830, 33770205]; cytochalasin B [PMID 27640744]; dactolisib [PMID 23651616]; daidzein [PMID 11322924, 21161820]; danazol [PMID 27358234]; daunorubicin [PMID 12112851, 12656675, 23872705]; deguelin [PMID 19139008, 29512685]; dehydroepiandrosterone [PMID 15752352]; demethoxycurcumin [PMID 33582110]; deoxynivalenol [PMID 18006205, 22454431, 30169763, 30286430, 31863870, 34677630 and 1 more]; desferrioxamine B [PMID 10397746, 10559391, 11468187, 12807743, 16227210, 23483119 and 2 more].
CDKN1A is affected by dexamethasone [PMID 9442036, 12800980, 20032058, 21041162, 22064387]; diallyl trisulfide [PMID 16222732, 17937621, 23754639, 24415872, 29626521]; diazene [PMID 16061352]; diazinon [PMID 22964155]; diaziquone [PMID 8943236]; dibenziodolium [PMID 15978937]; dibenzo[a,l]pyrene [PMID 15735009, 17690111, 22409540, 26496743]; dichromium trioxide [PMID 12634122]; diclofenac [PMID 19022234, 26934552]; dicoumarol [PMID 9343371, 16061648]; diethyl maleate [PMID 11875189, 27982581]; digitoxin [PMID 22037315]; dihydrocapsaicin [PMID 19139269]; dihydroxyacetone [PMID 32506039]; dimethylarsinic acid [PMID 23192986]; dimethylarsinous acid [PMID 20886546]; dioscin [PMID 29990575, 33359023]; dioxygen [PMID 10951577, 19958256, 25596134, 27103661, 29690507]; dipotassium bis[mu-tartrato(4-)]diantimonate(2-) trihydrate [PMID 17547211]; disodium selenite [PMID 21515331, 24383545, 25204997, 28757135]; divanadium pentaoxide [PMID 33913241]; docosahexaenoic acid [PMID 27041074]; dorsomorphin [PMID 23274516, 27188386]; doxazosin [PMID 12771931]; doxorubicin [PMID 12006519, 12187937, 14601052, 14665630, 15124910, 15141020 and 47 more].
CDKN1A is affected by ellagic acid [PMID 15735102, 23554011]; ellipticine [PMID 29471073]; emtricitabine [PMID 31545371]; endosulfan [PMID 29391264, 29705383, 30090376, 34856488]; entinostat [PMID 18223691, 20421217, 21041383, 25699604, 27188386, 34665271]; erlotinib hydrochloride [PMID 29274334]; esculetin [PMID 21600278, 31313495]; estrogen [PMID 21233418]; etacrynic acid [PMID 25817893]; ethanol [PMID 11181050, 26177723, 29432896, 34192554, 34405320]; ethyl methanesulfonate [PMID 23649840, 24211769]; etoposide [PMID 14601052, 16120219, 16882877, 17516866, 21212465, 21526190 and 14 more]; farnesol [PMID 17138864]; farrerol [PMID 35833306]; ferric ammonium citrate [PMID 12807743]; ferulic acid [PMID 15363954, 15486966]; fisetin [PMID 21216935]; flame retardant [PMID 26808241]; flavanone [PMID 22056764]; flavanones [PMID 21616090]; flavokawain B [PMID 30025493]; fludioxonil [PMID 27539251]; flumethrin [PMID 34142587]; fluoranthene [PMID 17690111]; fluorometholone [PMID 35264022].
CDKN1A is affected by fluoxetine [PMID 18371935, 18836303]; folic acid [PMID 16361273, 22183962, 26056802]; formaldehyde [PMID 12679049, 22525295, 23649840, 28937961, 30236600]; fotemustine [PMID 25125662]; fucoidan [PMID 24333868]; fulvestrant [PMID 12154049, 12473173, 15870704, 20696891, 24835555, 27539251]; furazolidone [PMID 26687534]; galangin [PMID 25450235]; gallic acid [PMID 22245431]; gamma-tocopherol [PMID 12368234]; gefitinib [PMID 17513607, 28942004]; gemcitabine [PMID 15476743, 15770523, 16601104, 17039268, 25189999]; genistein [PMID 11322924, 11790449, 12111696, 15896711, 15955619, 16149052 and 12 more]; geraniol [PMID 17138864, 21371438]; gingerol [PMID 28249781]; ginsenoside Rg1 [PMID 15606011, 34783124]; glucocorticoid [PMID 15034294]; glutathione [PMID 22927544]; glutathione disulfide [PMID 15993333]; glycitein [PMID 21161820]; glycyrrhizinic acid [PMID 35844403]; guggulsterone [PMID 17475222]; hemin [PMID 14647439]; hesperetin [PMID 17927510, 25345581]; hesperidin [PMID 34984768].
CDKN1A is affected by hexachlorocyclohexane [PMID 14688026, 17785943, 18174961]; hexadecanoic acid [PMID 24451382, 32369900]; hydrazone [PMID 22056764]; hydrogen peroxide [PMID 8824885, 8943236, 12414654, 12479875, 12646174, 15242773 and 15 more]; hydroquinone [PMID 23416264, 27515134]; hydroxamic acid [PMID 27163855]; hydroxyurea [PMID 10961388, 10978678, 15557822, 16005713, 17653085, 18647660 and 4 more]; ifosfamide [PMID 25596134]; indirubin-3'-monoxime [PMID 18958680]; indole-3-methanol [PMID 16082211, 17311112, 18025290, 20570586]; indometacin [PMID 11170841, 14566837, 15786552, 27358234]; indoxyl sulfate [PMID 29734669]; inuviscolide [PMID 17919456]; irbesartan [PMID 33380422]; irinotecan [PMID 15132777, 15754201, 22510560, 22898888]; iron dichloride [PMID 35984750]; iron(2+) sulfate (anhydrous) [PMID 21540303]; isatin [PMID 17327230]; isobutanol [PMID 29432896]; isoflavones [PMID 16365062, 17374662]; isoprene [PMID 30236600]; isopropyl beta-D-thiogalactopyranoside [PMID 15190207]; isotretinoin [PMID 16575387, 17237267, 20436886]; isovitexin [PMID 37939611]; isovitexin 8-C-beta-glucoside [PMID 21803027, 30099686].
CDKN1A is affected by ivermectin [PMID 28811376, 32959892]; kaempferol [PMID 19397994]; lamivudine [PMID 15784690]; lapatinib [PMID 32890875]; lead diacetate [PMID 12634122]; lead(0) [PMID 28903495]; leflunomide [PMID 28988120]; leptomycin B [PMID 20803015, 25922640, 28942004]; letrozole [PMID 20054642]; linalool [PMID 19922762, 26703569]; lithium chloride [PMID 17440966, 34624459]; lomustine [PMID 24211769, 27358234]; loperamide [PMID 34719826]; losartan [PMID 33380422]; lovastatin [PMID 18034278]; lucanthone [PMID 21148553]; lupeol [PMID 27235710]; luteolin [PMID 11322924, 11790449, 19397994, 22926442, 31201582, 31288002 and 1 more]; luteolin 7-O-beta-D-glucoside [PMID 34165247]; lycopene [PMID 16565789]; lycorine [PMID 23376478]; mancozeb [PMID 27235710]; manumycin A [PMID 19409983]; medroxyprogesterone acetate [PMID 20823114, 22534328]; melatonin [PMID 12071473, 18384530, 29330934, 29734669, 33962019, 38000455].
CDKN1A is affected by menadione [PMID 12414654, 19082730, 23410634, 25005833]; menaquinone [PMID 29432837]; mercury dibromide [PMID 26272509, 27188386]; methotrexate [PMID 17637740, 19548002, 21114963, 21624110, 21678067, 22183962 and 1 more]; methoxyacetic acid [PMID 21573189, 26006246]; methoxychlor [PMID 22307313, 23303685, 24835555]; methyl caffeate [PMID 25481497]; methyl carbamate [PMID 29110037]; methyl isocyanate [PMID 19513903]; methyl methanesulfonate [PMID 17079232, 21527772, 23649840, 24211769, 29110037]; methylarsonic acid [PMID 23192986]; methylarsonous acid [PMID 20886546, 22108045, 24625837]; methylmercury chloride [PMID 26272509, 27188386, 28001369]; methylparaben [PMID 24481588]; microcystin-LR [PMID 20421190, 31157505, 33474710]; mifepristone [PMID 17545545, 22266097]; mithramycin [PMID 24244623]; mitomycin C [PMID 18647660, 20536192, 24211769, 25270620, 25275039, 34624459]; mono(2-ethylhexyl) phthalate [PMID 21515331]; morin [PMID 28689916]; morphine [PMID 12702572]; motexafin gadolinium [PMID 20530418]; myo-inositol hexakisphosphate [PMID 38000455]; myricetin [PMID 19397994]; naphthoquinone [PMID 23811387].
CDKN1A is affected by naringin [PMID 18296682, 18951945]; nickel atom [PMID 12540486, 24068677]; nickel dichloride [PMID 12426141, 12839937, 17547211, 21466819, 23566959, 28552779 and 1 more]; nickel sulfate [PMID 16100012, 16166746, 16314067]; niclosamide [PMID 30258081]; nicotinamide [PMID 12782109]; nimesulide [PMID 14567460, 16376453]; nitenpyram [PMID 35568224]; nonivamide [PMID 37989449]; ochratoxin A [PMID 16251485, 17316727, 18417182, 19237604, 19367635, 23208426 and 8 more]; olaparib [PMID 29567272]; oleanolic acid [PMID 22678527, 35690101]; oleic acid [PMID 32369900]; omethoate [PMID 28718371]; organotin compound [PMID 32525019]; orlistat [PMID 30667213]; ouabain [PMID 20460749, 21215801, 28795476, 31436044]; oxaliplatin [PMID 16227409, 19694485, 19735649, 21750216, 25729387]; ozone [PMID 17460151, 20123758, 28623178, 28652203, 31397875, 31476115 and 3 more]; p-chloromercuribenzoic acid [PMID 26272509, 27188386]; paclitaxel [PMID 9231689, 16168113, 16413505, 16601104, 18516295, 20705681 and 1 more]; palbociclib [PMID 20473330]; palmitoyl glycerol [PMID 37466199]; panaxydol [PMID 19450571]; panobinostat [PMID 18445700].
CDKN1A is affected by paracetamol [PMID 11264010, 11896290, 12958197, 15606129, 17562736, 18469330 and 10 more]; paraquat [PMID 12595580, 20883675, 21463325, 24060684, 28012437, 32680482]; parathion [PMID 17622325]; parathion-methyl [PMID 18418871]; pectolinarigenin [PMID 37393350]; perfluorobutyric acid [PMID 36251517]; perfluorooctane-1-sulfonic acid [PMID 29063134, 32700164]; perfluorooctanoic acid [PMID 18467677, 25868421, 32068100, 32700164, 33033332, 36251517 and 1 more]; pergolide [PMID 15081873]; perifosine [PMID 34624459]; perillyl alcohol [PMID 17138864]; pesticide [PMID 32869731]; phenethyl caffeate [PMID 15885897, 16766008, 24289642, 26056802]; phenethyl isothiocyanate [PMID 17937621, 26678675]; phenformin [PMID 14623034]; phenylephrine [PMID 10766810]; phenylmercury acetate [PMID 26272509, 27188386]; phenytoin [PMID 14741686]; phloretin [PMID 34896434]; phorbol 12,13-dibutanoate [PMID 15014036]; phorbol 13-acetate 12-myristate [PMID 9348195, 10910055, 15735102, 15976015, 15978937, 18223691 and 4 more]; phosphatidylcholine(1+) [PMID 21695227]; pinostrobin [PMID 37777166]; pinosylvin [PMID 23333577]; pioglitazone [PMID 15729575, 26643070, 29734669].
CDKN1A is affected by piperine [PMID 30935902]; piroxicam [PMID 21858171]; platycodin D [PMID 25431082, 27432230]; plumbagin [PMID 36336213]; poly(vinylpyrrolidone) [PMID 27387714]; polychlorobiphenyl [PMID 16474171]; polycyclic arene [PMID 16002475]; polyphenol [PMID 30529121]; ponatinib [PMID 25053825]; potassium bromate [PMID 20067818, 23588252, 23811332, 30008028, 30559759]; potassium dichromate [PMID 17547211, 18332044]; pravastatin [PMID 15625077]; prednisone [PMID 15034294]; probenecid [PMID 29158255]; progesterone [PMID 18045962, 18850315, 23018184]; propylparaben [PMID 24481588]; pterostilbene [PMID 23313376, 34405320]; pyrrolidine dithiocarbamate [PMID 31048002]; quartz [PMID 27917503]; quercetin [PMID 11322924, 12589822, 12934110, 14715546, 14757127, 15735102 and 18 more]; quercetin 3,4'-dimethyl ether [PMID 21229608]; quinacrine [PMID 32910239]; quinidine [PMID 12243503]; quinolin-8-ol [PMID 21632981]; quinoline [PMID 18645022].
CDKN1A is affected by quizartinib [PMID 25053825, 34665271]; raloxifene hydrochloride [PMID 12154049, 16497877, 27017931]; retinoid [PMID 19067706]; rigosertib [PMID 22351695, 25472472]; ritonavir [PMID 19386116, 20884875]; romidepsin [PMID 15014036, 15849726, 16223781, 17230511, 20404564, 34665271]; rotenone [PMID 19091749, 21223980, 32949572]; rottlerin [PMID 15976015]; rubitecan [PMID 21695227]; ruthenium atom [PMID 34896434]; salvianolic acid B [PMID 33290806]; sapropterin [PMID 22183962]; selenomethionine [PMID 21515331]; selenomethylselenocysteine [PMID 25321483]; seliciclib [PMID 15342418, 16275999, 21217777]; selumetinib [PMID 19422044]; shikimic acid [PMID 31048002]; silibinin [PMID 16777994, 25868784]; silicon dioxide [PMID 23806026, 25895662, 27917503, 35288261]; simvastatin [PMID 15625077, 17428261, 18337644, 18625202, 18804536]; sirolimus [PMID 12417722, 14979923, 17700525, 19764996, 21528311, 25307878 and 1 more]; sirtinol [PMID 22495798, 23881456]; sodium arsenite [PMID 10910055, 11507245, 11807808, 11812925, 11813266, 12208374 and 35 more]; sodium azide [PMID 17045927]; sodium chloride [PMID 24211769].
CDKN1A is affected by sodium chromate [PMID 16283527]; sodium dichromate [PMID 25993096, 26091798, 28624442]; sodium fluoride [PMID 22525295, 31669217]; sodium tungstate [PMID 26164860]; sotorasib [PMID 36139627]; staurosporine [PMID 15978937]; styrene oxide [PMID 11230554]; sulfonyldimethane [PMID 32562081]; sulforaphane [PMID 15231455, 17937621, 31838189, 36990132]; sulindac [PMID 11507085, 12628509, 14566837, 15190207, 15688007, 16230399 and 3 more]; sulindac sulfide [PMID 15767558, 16091736, 16184548]; sulindac sulfone [PMID 18593937]; sunitinib [PMID 31533062]; tacrine [PMID 27358234]; tamibarotene [PMID 17229644]; tamoxifen [PMID 12866041, 15611077, 17555576, 19434490, 20549698, 20696891 and 4 more]; temozolomide [PMID 16193384, 20980775, 31758290]; teniposide [PMID 25914138]; teriflunomide [PMID 12181422]; tert-butyl hydroperoxide [PMID 12414654, 12766906, 12782109, 15336504, 18619952, 22563892 and 1 more]; testosterone [PMID 22138414, 23500659, 26492952, 29247772, 33359661]; tetraphene [PMID 22236718]; tetrathiomolybdate(2-) [PMID 19323979]; thapsigargin [PMID 29453283, 33770205]; thiophenes [PMID 16140954].
CDKN1A is affected by thioridazine [PMID 21035837]; thiostrepton [PMID 22321511]; thymoquinone [PMID 24289642]; tirapazamine [PMID 15814660]; titanium dioxide [PMID 21067279, 23409001, 27760801, 29128614, 29264374, 30012374 and 1 more]; topotecan [PMID 22101337, 23376119, 25667043, 25729387]; toxaphene [PMID 12473173]; trametinib [PMID 36139627]; transplatin [PMID 11099651]; tributylstannane [PMID 28011154, 36319700]; trichostatin A [PMID 15179185, 16009488, 16043219, 16051188, 16865256, 17185465 and 11 more]; triclosan [PMID 24684733, 24835555, 29596926]; trimethylenediamine [PMID 17327230]; triplatin tetranitrate [PMID 12740909]; tris(2-chloroethyl) phosphate [PMID 28886428]; troglitazone [PMID 10441511, 11318962, 11343236, 11741176, 11888673, 12149143 and 13 more]; trovafloxacin [PMID 25748550, 35537566]; tyrphostin AG 1478 [PMID 15734884, 16283431]; urethane [PMID 28818685]; ursolic acid [PMID 24802810]; valproic acid [PMID 17653085, 18223691, 19101580, 19351772, 21737646, 22083351 and 7 more]; volatile organic compound [PMID 32699268]; vorinostat [PMID 10597302, 11126357, 12446442, 12893773, 14707268, 15173093 and 23 more]; withaferin A [PMID 22973447]; wogonin [PMID 32671444].
CDKN1A is affected by wortmannin [PMID 20878124, 21617849, 22290291]; xanthohumol [PMID 26297991, 27317025]; zebularine [PMID 19459041, 23320119]; zerumbone [PMID 36122806]; zidovudine [PMID 15784690]; zinc acetate [PMID 20530418]; zinc dichloride [PMID 16624386]; zinc protoporphyrin [PMID 18508827]; zinc pyrithione [PMID 21424779, 21557991]; zinc sulfate [PMID 15001399]; zoledronic acid [PMID 19530242].
CDKN1A is in a complex with AHR; CCND1 [PMID 7903056, 9467962]; CCNE1; CDK1 [PMID 7624128, 7903056]; CDK2 [PMID 7903056]; CDK4 [PMID 7903056, 8930396, 9467962]; CDK6 [PMID 8930396]; CDKN1B; CREBBP; EGR1; ELK1; ESR1; FOS; G3BP1; HDAC1; JUN; KDM8; NCOR1; NFE2L2; PCNA [PMID 7903056, 8861913]; RELA; RORA; SP1; STAT3; TGIF1.
CDKN1A is in a complex with TP53 [PMID 7624128]; TRIM28; XPO1; ZNF350.